# cis-4-Hydroxy-L-proline
KEGG compound C01015
Also called: L-Allohydroxyproline

[Properties]
Formula: C5H9NO3
Exact mass: 131.0582
Mol weight: 131.13

[Reactions]
cis-4-Hydroxy-L-proline + NAD+ <=> 4-Oxoproline + NADH + H+ (R07146, EC 1.1.1.104)
L-Proline + 2-Oxoglutarate + Oxygen <=> cis-4-Hydroxy-L-proline + Succinate + CO2 (R11594, EC 1.14.11.56)

[Comment]
trans-4-Hydroxy-L-proline

[Cross-references]
CAS: 618-27-9
PubChem: 4260
PDB-CCD: HZP[PDBj]
NIKKAJI: J148.015D
